MNXR166974: GalNAc5-diNAcBac-PP-undecaprenol beta-1,3-glucosyltransferase

Reaction: UDP (MNXM1102128) + H(+) (MNXM1) + [alpha-D-GalNAc-(1->4)]2-[beta-D-Glc-(1->3)]-[alpha-D-GalNAc-(1->4)]2-alpha-D-GalNAc-(1->3)-alpha-D-diNAcBac-tri-trans,hepta-cis-undecaprenyl diphosphate (MNXM97142) = UDP-alpha-D-glucose (MNXM1364019) + [alpha-D-GalNAc-(1->4)]4-alpha-D-GalNAc-(1->3)-alpha-D-diNAcBac-tri-trans,hepta-cis-undecaprenyl diphosphate (MNXM97085)
Mass and charge balanced.
EC numbers: 2.4.1.293 (GalNAc5-diNAcBac-PP-undecaprenol beta-1,3-glucosyltransferase)

The same reaction in each source database:
- Rhea 34523: [alpha-D-GalNAc-(1->4)]4-alpha-D-GalNAc-(1->3)-alpha-D-diNAcBac-tri-trans,hepta-cis-undecaprenyl diphosphate + UDP-alpha-D-glucose = [alpha-D-GalNAc-(1->4)]2-[beta-D-Glc-(1->3)]-[alpha-D-GalNAc-(1->4)]2-alpha-D-GalNAc-(1->3)-alpha-D-diNAcBac-tri-trans,hepta-cis-undecaprenyl diphosphate + UDP + H(+)
